MNXR146452: Squalene mutase (cyclizing)

Reaction: squalene (MNXM1363956) = Diploptene (MNXM736512)
Not balanced or not checked.
EC numbers: 5.4.99.17 (squalene--hopene cyclase)

The same reaction in each source database:
- BiGG SQLC (Squalene mutase (cyclizing)): Diploptene = Squalene C30H50
